Pathway figure: Workflow of this study
Paper: Effect of immune-related intratumoral microbiota and host gene expression on cancer prognosis. Qingzhen Fu, et al. mSystems. 2025 Oct;10(10). PMC12542631, F1

Caption: The workflow of this study. Part 1: Based on a ML framework, we applied sparse CCA to identify the microbiota-host gene subset associations across different tumors in TCGA and then used enrichment analysis on these gene subsets to identify microbiota-related host pathways (group-level associations), and we verified these associations in six tumors from GEO. Lasso was applied to identify individual microbe-host gene associations, followed by enrichment analysis on these associations. Part 2: We next calculated the IS based on ESTIMATE algorithm, classified samples from TCGA-paired cohort into high-IS and low-IS groups, and identified immune-related microbiota by difference analysis between two IS groups. Using univariate Cox and Lasso Cox, we developed a pan-cancer IPRMS. By dividing the samples into high-IPRMS and low-IPRMS groups based on the optimal cutoff value, we explored differences in prognosis, immunity, and gene mutations. In addition, SMA was used to explore the potential ways through which microbes affect prognosis, such as whether some microbes can influence host prognosis by affecting specific immune cells or specific pathways. We ultimately expanded our SMA to explore whether a microbe can affect host prognosis by influencing the related gene identified in part 1. Part 3: Through 93 mL combinations, we selected the model with the highest c-index for each cancer. Based on these models, we developed cancer-specific IPRMSs and analyzed the associations between IPRMSs and prognosis and identified the different immune infiltration between two IPRMS groups at both the bulk and single-cell levels. The figure is made by BioRender
